OptFlux repository model iTO977: NAD Biosynthesis
Organism: Saccharomyces cerevisiae S288C
6 reactions and 7 genes.

1. nicotinate-nucleotide adenylyltransferase
   nicotinate D-ribonucleotide_C11H14NO9P + ATP_C10H16N5O13P3 -> diphosphate_H4O7P2 + Deamino-NAD+_C21H26N6O15P2  (cytoplasm)
   Genes: NMA2

2. Nicotinamide N-methyltransferase
   nicotinamide_C6H6N2O + S-adenosyl-L-methionine_C15H22N6O5S -> 1-Methylnicotinamide_C7H8N2O + S-adenosyl-L-homocysteine_C14H20N6O5S  (cytoplasm)
   Genes: NNT1

3. purine-nucleoside phosphorylase
   nicotinamide_C6H6N2O + alpha-D-ribose 1-phosphate_C5H11O8P -> N-Ribosylnicotinamide_C11H14N2O5 + phosphate_H3O4P  (cytoplasm)
   Genes: (URH1 and MEU1) and PNP1

4. ribosylnicotinamide kinase
   N-Ribosylnicotinamide_C11H14N2O5 + ATP_C10H16N5O13P3 -> nicotinamide mononucleotide_C11H15N2O8P + ADP_C10H15N5O10P2  (cytoplasm)
   Genes: NRK1

5. nicotinamide-nucleotide adenylyltransferase
   nicotinamide mononucleotide_C11H15N2O8P + ATP_C10H16N5O13P3 -> NAD(+)_C21H27N7O14P2 + diphosphate_H4O7P2  (cytoplasm)
   Genes: NMA2

6. NAD diphosphatase, peroxisomal
   NAD(+)_C21H27N7O14P2 -> AMP_C10H14N5O7P + nicotinamide mononucleotide_C11H15N2O8P  (peroxisome)
   Genes: NPY1

Genes: NMA2, NNT1, NRK1, URH1, MEU1, PNP1, NPY1